Reaction: (4R,5S)-dethiobiotin (MNXM1020) + 2 S-adenosyl-L-methionine (MNXM1363767) + Sulfur donor (MNXM4111) + 2 e(-) (MNXM861) = 2 5'-deoxyadenosine (MNXM1103313) + biotin (MNXM304) + 2 L-methionine (MNXM738804)
Not balanced or not checked.

The same reaction in each source database:
- KEGG: Dethiobiotin + Sulfur donor + 2 S-Adenosyl-L-methionine + 2 e- + 2 H+ <=> Biotin + 2 L-Methionine + 2 5'-Deoxyadenosine
- ModelSEED: 2 S-Adenosyl-L-methionine + 2 H+ + Dethiobiotin + 2 e- + S-donor = 2 L-Methionine + BIOT + 2 5'-Deoxyadenosine

Names: dethiobiotin:sulfur sulfurtransferase; biotin synthase
EC numbers: 2.8.1.6 (biotin synthase)
Source identifiers: KEGG R01078, ModelSEED rxn39281
MetaNetX MNXR106816
